Reaction: Phosphatidylethanolamine(16:1(9Z)/18:3(6Z,9Z,12Z)) + CoA = (6Z,9Z,12Z)-octadecatrienoyl-CoA + a 1-acyl-sn-glycero-3-phosphoethanolamine (n-C16:1)
Not balanced or not checked.
Compounds:
- Phosphatidylethanolamine(16:1(9Z)/18:3(6Z,9Z,12Z)) (MNXM1093861; biggM:pe1619Z183n6)
- CoA (MNXM727276; chebi:57287), C21H32N7O16P3S, charge -4, SMILES CC(C)(COP(=O)([O-])OP(=O)([O-])OC[C@H]1O[C@@H](N2C=NC3=C2N=CN=C3N)[C@H](O)[C@@H]1OP(=O)([O-])[O-])[C@@H](O)C(=O)NCCC(=O)NCCS
- (6Z,9Z,12Z)-octadecatrienoyl-CoA (MNXM1104071; chebi:57363), C39H60N7O17P3S, charge -4, SMILES CCCCC/C=C\C/C=C\C/C=C\CCCCC(=O)SCCNC(=O)CCNC(=O)[C@H](O)C(C)(C)COP(=O)([O-])OP(=O)([O-])OC[C@H]1O[C@@H](N2C=NC3=C2N=CN=C3N)[C@H](O)[C@@H]1OP(=O)([O-])[O-]
- a 1-acyl-sn-glycero-3-phosphoethanolamine (n-C16:1) (MNXM6601; metacycM:CPD0-2151), C21H42NO7P, charge 0, SMILES CCCCCCCCC=CCCCCCC(=O)OC[C@@H](O)COP(=O)([O-])OCC[NH3+]

The same reaction in each source database:
- BiGG: Coenzyme A + Phosphatidylethanolamine(16:1(9Z)/18:3(6Z,9Z,12Z)) = Gamma-linolenoyl-CoA + 1-Acyl-sn-glycero-3-phosphoethanolamine (n-C16:1)

Names: 2-lysophosphatidylethanolamine O-acyl transferase (16:1(9Z)/18:3(6Z,9Z,12Z))

Source identifiers: BiGG LPEAT_HDE_GLNA_sn2_c
MetaNetX MNXR159375
